sentrin-specific protease 1
KEGG ortholog K08592
Symbol: SENP1
EC: 3.4.22.68

[Functional classification]
KEGG Orthology (KO) > Brite Hierarchies > Protein families: metabolism > Peptidases and inhibitors
KEGG Orthology (KO) > Brite Hierarchies > Protein families: genetic information processing > Ubiquitin system
Enzymes > 3. Hydrolases > 3.4  Acting on peptide bonds (peptidases) > 3.4.22  Cysteine endopeptidases > 3.4.22.68  Ulp1 peptidase
Peptidases and inhibitors > Cysteine peptidases > Family C48: Ulp1 endopeptidase family
Ubiquitin system > Deubiquitinating enzyme (DUB) > UBL-specific proteases (ULPs)

[Genes in model organisms]
Homo sapiens (human): SENP1
Mus musculus (house mouse): Senp1
Drosophila melanogaster (fruit fly): Ulp1, CG32110
Caenorhabditis elegans (nematode): ulp-1
Saccharomyces cerevisiae (budding yeast): ULP1
Arabidopsis thaliana (thale cress): ULP1A, ULP1B, ESD4
Rattus norvegicus (rat): Senp1
Danio rerio (zebrafish): senp1
Schizosaccharomyces pombe (fission yeast): ulp1
Oryza sativa japonica (Japanese rice): 4326283, 4332808, 4333089

[Cross-references]
GO: 0016929

[References]
Gong L et al. Differential regulation of sentrinized proteins by a novel sentrin-specific protease. J Biol Chem 275:3355-9 (2000) doi:10.1074/jbc.275.5.3355
